PTN
Organism: Homo sapiens
Source: CellChatDB complex, pathway

Members (8):
- ALK, NCL, PTN, PTPRZ1, SDC1, SDC2, SDC3, SDC4